MNXR113112: (8E)-9-[(1E,3E)-nona-1,3-dien-1-yloxy]non-8-enoate synthase

Reaction: (9S)-hydroperoxy-(10E,12Z)-octadecadienoate (MNXM1105885) = colneleate (MNXM5100) + H2O (WATER)
Mass and charge balanced.
Compounds:
- (9S)-hydroperoxy-(10E,12Z)-octadecadienoate (MNXM1105885; chebi:60955), C18H31O4, charge -1, SMILES CCCCC/C=C\C=C\[C@H](CCCCCCCC(=O)[O-])OO
- colneleate (MNXM5100; chebi:60957), C18H29O3, charge -1, SMILES CCCCC/C=C\C=C\O/C=C/CCCCCCC(=O)[O-]
- H2O (WATER; mnx:WATER), H2O, charge 0, SMILES [H]O[H]
EC numbers: 4.2.1.121 (colneleate synthase)

The same reaction in each source database:
- KEGG R09699 ((8E)-9-[(1E,3E)-nona-1,3-dien-1-yloxy]non-8-enoate synthase): 9(S)-HPODE <=> Colneleate + H2O
- MetaCyc RXN-8496: (9S)-HPODE => colneleate + H2O
- Rhea 28174: (9S)-hydroperoxy-(10E,12Z)-octadecadienoate = colneleate + H2O
- ModelSEED rxn16545 ((8E)-9-[(1E,3E)-nona-1,3-dien-1-yloxy]non-8-enoate synthase; 9-DES; 9-divinyl ether synthase; CYP74 cytochrome P-450; CYP74D; CYP74D1; DES1; R09699; colneleate synthase): 9(S)-HPOD = H2O + Colneleate
